Proteinase-activated/thrombin
Organism: Homo sapiens
Source: HPMR, subsubclass

Members (4):
- F2R, F2RL1, F2RL2, F2RL3